BIK (Homo sapiens): relations recorded in PhosphoSitePlus

BIK has its phosphorylation controlled by CSNK2A1 [PMID 11084041, 14633680, 24637719].